Organism: Homo sapiens

Regulation collected from pathway and interaction resources:
- HIF1A (Hypoxia-inducible factor 1-alpha) regulates transcription of [this gene product] [HTRIdb; PMID 19828020]
- Binding partners, no direction known: ATG3 [SPIKE; PMID 20562859]; TTN [DIP, HINT, IntAct, Lit-BM-17; PMID 20133654, 20489725]

Intercellular roles and location: intracellular

Target: OBSL1
Identifier: O75147
Protein name: Obscurin-like protein 1